Caption: Prototypical TCS signaling pathway. A variety of extracellular signals are detected by the SD, which triggers the membrane-bound HK dimerization. The TM helices form four-helix bundles in the HK dimeric states. The signaling mechanism then involves the autophosphorylation of HK mediated by hydrolysis of ATP and concomitant phosphorylation of a conserved histidine by the catalytic (CA) domain. This then leads to the phosphotransfer of the HK phosphoryl group to a cytoplasmatic response regulator (RR) that is composed by two domains: the receiver domain (D)—that recognizes and binds to the HK domain—and the effector DNA-binding domain (DBD) that modulates the expression of target genes and hence the cellular response. Upon phosphorylation, the RR is activated and undergoes conformational changes that promote dimerization or more ordered oligomerization states that favor the interaction between the RR and bacterial DNA. Alternatively, the RR may also act as an enzyme, such as a methylesterase or an ATPase. TCS signaling is terminated by dephosphorylation of the RR, which can be auto induced or mediated by the HK or by auxiliary proteins. The CA and the dimerization domains are conserved and found in all HK, whereas the remaining signaling domains (HAMP, GAF, PAS and PHY) are variable.
Paper: Multistep Signaling in Nature: A Close-Up of Geobacter Chemotaxis Sensing. Marta A. Silva, et al. Int J Mol Sci. 2021 Aug;22(16):9034. PMC8396549, F7
Pathway figure: Multistep Signaling in Nature: A Close-Up of Geobacter Chemotaxis Sensing
